A KEGG ortholog group

Pathways
- Phagosome (map04145)
- Osteoclast differentiation (map04380)
- Neutrophil extracellular trap formation (map04613)
- NOD-like receptor signaling pathway (map04621)
- Leukocyte transendothelial migration (map04670)
- Prion disease (map05020)
- Leishmaniasis (map05140)
- Chemical carcinogenesis - reactive oxygen species (map05208)
- Diabetic cardiomyopathy (map05415)
- Lipid and atherosclerosis (map05417)
- Fluid shear stress and atherosclerosis (map05418)

Diseases
- Chronic granulomatous disease (H00098)
- Granulibacter infection (H01167)

Functional classification
- KEGG Orthology (KO) > Brite Hierarchies > Protein families: genetic information processing > Membrane trafficking
- Membrane trafficking > Others > NADPH oxidases (Nox) and associated proteins > Nox associated proteins

Name of this ortholog: cytochrome b-245, alpha polypeptide
KEGG ortholog K08009
Symbol: CYBA, P22PHOX

Genes in model organisms
- Homo sapiens (human): CYBA
- Mus musculus (house mouse): Cyba
- Rattus norvegicus (rat): Cyba
- Danio rerio (zebrafish): cyba

Cross-references
- TC: 5.B.1.1.1

References
- Miyano K and Sumimoto H. Role of the small GTPase Rac in p22phox-dependent NADPH oxidases. Biochimie 89:1133-44 (2007) doi:10.1016/j.biochi.2007.05.003
- Parkos CA et al. Primary structure and unique expression of the 22-kilodalton light chain of human neutrophil cytochrome b. Proc Natl Acad Sci U S A 85:3319-23 (1988) PMID:3368442
